Text mining of the figure suggests these Homo sapiens genes: IL1B, APC, TLR4

Caption: Possible mechanisms of alcohol effects function on the gut-brain axis. Alcohol can cause gut dysbiosis and affect brain function through the neural, immune, neuroendocrine, metabolic, and inflammatory pathways. Neural pathway: Alcohol leads to gut dysbiosis and increased lipopolysaccharides (LPS), which leads to increased release of proinflammatory cytokines [Tumor necrosis factor (TNF)-α, interleukin (IL)-1β, IL-6, and IL-8] and activation of the vagus nerve affecting the brain. The brain affects the gut by inhibiting the vagus nerve and exciting sympathetic nerves; Immune pathway: Alcohol promotes microbiota translocation, which leads to antigen-presenting cells activating the Th2 response and mast cells and releasing proinflammatory cytokines (IL-1, IL-4, IL-5, and TNF-α). The brain can affect the gut by activating the sympathetic nerve and decreasing vagal tone, which causes immune activation. Neuroendocrine pathway: LPS causes inflammation and activates the hypothalamic-pituitary-adrenal axis (HPA) axis to affect the brain. The brain can affect the gut by affecting the HPA axis to release adrenocorticotropic hormones, resulting in increased intestinal permeability. Metabolic pathway: Alcohol interferes with the metabolism of tryptophan by causing inflammation and affects the kynurenine and 5-HT pathways, which affect brain function. In addition, the reduction of small chain fatty acids (SCFAs) can affect the brain and gut in both directions. Inflammatory pathways: Alcohol directly affects the brain and gut in both directions by mediating LPS-induced inflammation and releasing inflammatory factors [interferon (IFN)-γ, nuclear factor (NF)-κB, TNF-α, IL-1β, and IL-6]. ANS, autonomic nervous system; APC, antigen presenting cell; HPA, hypothalamic-pituitary-adrenal axis; IFN-γ, interferon-γ; LPS, lipopolysaccharides; SCFAs, short-chain fatty acids; TLR4, toll-like receptor 4; TNF-α, tumor necrosis factor-α.
Paper: Gut microbiota dysbiosis: The potential mechanisms by which alcohol disrupts gut and brain functions. Ganggang Chen, et al. Front Microbiol. 2022;13:916765. PMC9372561, F1
Pathway figure: Gut microbiota dysbiosis: The potential mechanisms by which alcohol disrupts gut and brain functions
